MRPL8 (SGD:S000003599)
GO-CAM causal activity model. Organism: Saccharomyces cerevisiae S288C.

Annotated activities:
- MRPL8 acts in mitochondrial translation [PMID 12392552]
- MRPL8 has structural constituent of ribosome [PMID 12392552]
Other statements:
- MRPL8 (located in mitochondrion) [PMID 24769239]
- MRPL8 (part of mitochondrial large ribosomal subunit) [PMID 12392552]